Quercetin
Micropterus salmoides, Comparative Toxicogenomics Database, MeSH D011794

Quercetin results in increased expression of mRNA:
- CYP19A1A, ESR1, ESR2A, ESR2B, VLDLR (PMID 29878769)
